aurora kinase B
KEGG ortholog K11479
Symbol: AURKB
EC: 2.7.11.1

## Pathways
Polycomb repressive complex (map03083)
Cell cycle (map04110)

## Functional classification
KEGG Orthology (KO) > Brite Hierarchies > Protein families: metabolism > Protein kinases
KEGG Orthology (KO) > Brite Hierarchies > Protein families: metabolism > Protein phosphatases and associated proteins
KEGG Orthology (KO) > Brite Hierarchies > Protein families: genetic information processing > Chromosome and associated proteins
Enzymes > 2. Transferases > 2.7  Transferring phosphorus-containing groups > 2.7.11  Protein-serine/threonine kinases > 2.7.11.1  non-specific serine/threonine protein kinase
Protein kinases > Serine/threonine kinases: AGC group > AUR family [OT]
Protein phosphatases and associated proteins > Protein serine/threonine phosphatases > Phosphoprotein phosphatases (PPPs) > Protein phosphatase-1 > PP1-interacting proteins (PIPs)
Chromosome and associated proteins > Eukaryotic type > Centromeric chromatin formation proteins > Kinetochore proteins > CPC (chromosomal passenger complex)
Chromosome and associated proteins > Eukaryotic type > Centromeric chromatin formation proteins > SAC (spindle assembly checkpoint) factors > Protein kinases
Chromosome and associated proteins > Eukaryotic type > Sister chromatid separation proteins > Aurora kinases

## Genes in model organisms
Homo sapiens (human): AURKB
Mus musculus (house mouse): Aurkb
Drosophila melanogaster (fruit fly): aurB
Caenorhabditis elegans (nematode): air-2
Rattus norvegicus (rat): Aurkb
Danio rerio (zebrafish): aurkb

## References
Santaguida S et al. Evidence that Aurora B is implicated in spindle checkpoint signalling independently of error correction. EMBO J 30:1508-19 (2011) doi:10.1038/emboj.2011.70
Goto H et al. Aurora-B regulates the cleavage furrow-specific vimentin phosphorylation in the cytokinetic process. J Biol Chem 278:8526-30 (2003) doi:10.1074/jbc.M210892200
